A pathway in Homo sapiens.

How the pathway is wired (the order is not curated; it follows the arrows of the diagram):
1. (FGF1, FGF2) binds FGFR2 (PMID 28041631)
2. (Lenvatinib, Ponatinib, Nintedanib, Dovitinib) inhibits (FGFR2, FGFR1, FGFR3) (PMID 28041631)
3. (FGFR2, FGFR1, FGFR3) leads to GRB2 [endometrium]
4. (FGFR2, FGFR1, FGFR3) leads to PIK3CA:PIK3CB:PIK3CD:PIK3R1:PIK3R2:PIK3R3 complex
5. GRB2 [endometrium] leads to (SOS1, SOS2)
6. (SOS1, SOS2) leads to (HRAS, KRAS, NRAS)
7. (HRAS, KRAS, NRAS) leads to (ARAF, BRAF, RAF1 {P at Thr491, P at Ser338})
8. (ARAF, BRAF, RAF1 {P at Thr491, P at Ser338}) leads to (MAP2K1 {P at Ser218, P at Ser222}, MAP2K2 {P at Ser226, P at Ser222})
9. (MAP2K1 {P at Ser218, P at Ser222}, MAP2K2 {P at Ser226, P at Ser222}) leads to (MAPK1 {P at Tyr187, P at Thr185}, MAPK3 {P at Thr202, P at Tyr204})
10. (MAPK1 {P at Tyr187, P at Thr185}, MAPK3 {P at Thr202, P at Tyr204}) leads to ELK1 {P at Ser389, P at Ser383} [nucleus]
11. ELK1 {P at Ser389, P at Ser383} [nucleus] -> FOS [nucleus] (transcription/translation) (PMID 1722028)
12. FOS [nucleus] leads to Cell growth and proliferation [nucleus] (dashed line)
13. PIK3CA:PIK3CB:PIK3CD:PIK3R1:PIK3R2:PIK3R3 complex leads to PIP3 [endometrium]
14. PIP3 [endometrium] leads to ILK [endometrium]
15. PIP3 [endometrium] leads to PDPK1 [endometrium]
16. ILK [endometrium] leads to (AKT1 {P at Ser473, P at Thr308}, AKT2, AKT3)
17. (AKT1 {P at Ser473, P at Thr308}, AKT2, AKT3) inhibits FOXO3 {P at Ser253, P at Tyr32} [endometrium]
18. (AKT1 {P at Ser473, P at Thr308}, AKT2, AKT3) inhibits BAD {P at Ser75} [endometrium]
19. (AKT1 {P at Ser473, P at Thr308}, AKT2, AKT3) inhibits CASP9 {P at Ser196} [endometrium]
20. FOXO3 {P at Ser253, P at Tyr32} [endometrium] is converted to Cell survival [endometrium]
21. BAD {P at Ser75} [endometrium] is converted to Cell survival [endometrium]
22. CASP9 {P at Ser196} [endometrium] is converted to Cell survival [endometrium]
23. PDPK1 [endometrium] leads to (AKT1 {P at Ser473, P at Thr308}, AKT2, AKT3)
24. Brivanib inhibits FGFR2 (PMID 28041631)
25. Brivanib inhibits FGFR1 (PMID 28041631)
26. Trastuzumab inhibits ERBB2 {+}
27. ERBB2 {+} leads to [ERBB signaling pathway] [endometrium]
28. EGF binds EGFR [endometrium]
29. EGFR [endometrium] leads to GRB2 [endometrium]
30. EGFR [endometrium] leads to PIK3CA:PIK3CB:PIK3CD:PIK3R1:PIK3R2:PIK3R3 complex
31. PTEN [endometrium] inhibits PIP3 [endometrium]
32. GSK3B [endometrium] inhibits CTNNB1 [endometrium]
33. CTNNB1 [endometrium] is converted to CTNNB1 [endometrium]
34. CTNNB1 [endometrium] leads to CTNNB1 [nucleus]
35. CTNNB1 [nucleus] leads to (TCF7, LEF1, TCF7L1, TCF7L2)
36. (TCF7, LEF1, TCF7L1, TCF7L2) -> (CCND1, MYC) (transcription/translation) (PMID 16440152)
37. (CCND1, MYC) leads to Proliferation [nucleus] (dashed line)
38. DNA damage [nucleus] leads to TP53 [nucleus] (dashed line)
39. TP53 [nucleus] leads to (BAX, CDKN1A, DDB2, GADD45A, GADD45B, GADD45G, BAK1, POLK) (dashed line)
40. (BAX, CDKN1A, DDB2, GADD45A, GADD45B, GADD45G, BAK1, POLK) leads to Uncontrolled proliferation Increased survival Genomic instability [nucleus] (dashed line)

Members (63): EGF, FOS, EGFR, GRB2, SOS1, SOS2, HRAS, KRAS, NRAS, ARAF, BRAF, RAF1, MAP2K1, MAP2K2, MAPK1, MAPK3, ELK1, PTEN, PIK3CA, PIK3CB, PIK3CD, PIK3R1, PIK3R2, PIK3R3, PDPK1, ILK, AKT1, AKT2, AKT3, FOXO3, BAD, CASP9, CDH1, CTNNB1, CTNNA1, CTNNA2, CTNNA3, AXIN1, AXIN2, APC, APC2, GSK3B, TCF7, LEF1, TCF7L1, TCF7L2, CCND1, MYC, ERBB2, BAX, CDKN1A, DDB2, GADD45A, GADD45B, GADD45G, BAK1, POLK, TP53, FGFR2, FGF1, FGF2, FGFR1, FGFR3

Compounds: Trastuzumab (Wikidata Q412616), Lenvatinib (CHEBI:85994), Ponatinib (CHEBI:78543), PIP3 (HMDB0004249), Brivanib (Wikidata Q27075503), Nintedanib (CHEBI:85164), Dovitinib (Wikidata Q27077102)

Pathway name: Endometrial cancer
Organism: Homo sapiens. WikiPathways WP4155.
Classified as: epithelial cell of uterus; endometrial cancer; endometrial cancer pathway; cancer pathway; disease pathway

Endometrial cancer (EC) is the most common gynecological malignancy and the fourth most common malignancy in women in the developed world after breast, colorectal and lung cancer. Two types of endometrial carcinoma are distinguished with respect to biology and clinical course. Type-I carcinoma is related to hyperestrogenism by association with endometrial hyperplasia, frequent expression of estrogen and progesterone receptors and younger age, whereas type-II carcinoma is unrelated to estrogen, associated with atrophic endometrium, frequent lack of estrogen and progesterone receptors and older age. The morphologic differences in these cancers are mirrored in their molecular genetic profile with type I showing defects in DNA-mismatch repair and mutations in PTEN, K-ras, and beta-catenin, and type II showing aneuploidy, p53 mutations, and her2/neu amplification.
Phosphorylation sites were added based on information from PhosphoSitePlus (R), www.phosphosite.org.

Proteins on this pathway have targeted assays available via the CPTAC Assay Portal.

Linked pathways: p53 signaling pathway; MAPK signaling pathway; ERBB signaling pathway; Adherens junction; PI3K-Akt signaling pathway; Wnt signaling pathway
Diagram labels: Legend; Activating mutation; Type II serous adenocarcinoma; Type I endometriod adenocarcinoma; Inactivating mutation; Amplification; Free beta-catenin; Endometrium; Nucleus
Literature for components:
- PTEN: PMID 15947972
- CTNNB1: PMID 15947972
- ERBB2 {+}: PMID 24576030
References:
- May M et al. (2006) Metastasizing testicular germ-cell tumor with infiltration of the right heart: indication for primary metastasectomy. Heart Vessels. PMID 16440152
- Winterhoff B et al. (2017) Targeting fibroblast growth factor pathways in endometrial cancer. Curr Probl Cancer. PMID 28041631
- Hipskind RA et al. (1991) Ets-related protein Elk-1 is homologous to the c-fos regulatory factor p62TCF. Nature. PMID 1722028
- Ryan AJ et al. (2005) Endometrial cancer. Cell Tissue Res. PMID 15947972
- Buza N et al. (2014) HER2/neu in Endometrial Cancer: A Promising Therapeutic Target With Diagnostic Challenges. Arch Pathol Lab Med. PMID 24576030
- Hornbeck PV et al. (2015) PhosphoSitePlus, 2014: mutations, PTMs and recalibrations. Nucleic Acids Res. PMID 25514926